Organism: Mus musculus

Ligands in cell-cell communication lists:
1. Tgfb1 (Transforming growth factor beta-1 proprotein): listed by LIANA mouse consensus
2. Tgfb2 (Transforming growth factor beta-2 proprotein): listed by LIANA mouse consensus
3. Tgfb3 (Transforming growth factor beta-3 proprotein): listed by LIANA mouse consensus

Receptor: Acvr1+Tgfbr2